Relations of Homo sapiens RIPK1 in PhosphoSitePlus, through Pathway Commons

RIPK1 controls phosphorylation of DAB2IP [PMID 17389591].
RIPK1 has its phosphorylation controlled by JAK1 [PMID 15144186, 18180459, 20007894, 20190765, 20393185, 20562096 and 3 more]; MAPKAPK2 [PMID 12887920, 16845370, 18408713, 18669648, 19362540, 21712546 and 34 more]; SRC [PMID 15144186, 18180459, 20007894, 20190765, 20393185, 20562096 and 3 more]; ULK1 [PMID 12887920, 15144186, 18408713, 18669648, 19362540, 21712546 and 21 more].